Pathway figure: Scheme illustrating the FSHR biased signaling
Paper: FSHR Trans-Activation and Oligomerization. Kamila Szymańska, et al. Front Endocrinol (Lausanne). 2018;9:760. PMC6301190, F2

Caption: Scheme illustrating the FSHR biased signaling. The upper part of the figure presents the G protein-dependent and β-arrestin-dependent signal transduction of the wild-type FSHR. The lower part of the figure shows the bias toward either the G protein-dependent pathway (left) or the β-arrestin pathway (right) when a binding-deficient and a signal-deficient FSHR are co-expressed.
